UTR4 (SGD:S000000764)
Organism: Saccharomyces cerevisiae S288C
Type: Gene Ontology causal activity model

Annotated activities:
- UTR4 has acireductone synthase activity [sequence similarity: PMID 15102328]
- UTR4 acts in L-methionine cycle [mutant phenotype: PMID 18625006]
Other statements:
- UTR4 (located in cytoplasm) [high throughput direct assay: PMID 14562095]
- UTR4 (located in nucleus) [high throughput direct assay: PMID 14562095]